Pathway figure: SFRP-2 in the Wnt/Beta-catenin signalling pathway in cancer
Paper: Location, function and role of stromal cell-derived factors and possible implications in cancer (Review). Wenjing Gong, et al. Int J Mol Med. 2021 Feb;47(2):435-443. PMC7797432, F2
Possible Homo sapiens genes, matched automatically to the figure's text: SFRP2, GSK3B, APC, CTNNB1, BRAF, MITF
Possible Mus musculus genes, matched automatically to the figure's text: Sfrp2, Gsk3b, Apc, Ctnnb1, Braf, Mitf

Caption: SFRP-2 in the Wnt/β-catenin signalling pathway in cancer. (A) Wnt binding to Frizzled/LRP5/6 induces Dvl3 accumulation, which inhibits the complex of β-catenin, Axin, APC and GSK-3β. This leads to an increase of cytoplasmic β-catenin, which then translocates to the nucleus to interact with TCF/LEF family of transcription factors that contribute to cell survival, proliferation and osteoblastic differentiation. SFRP-2 as a competitive receptor of Wnt may regulate the Wnt/β-catenin signalling pathway to inhibit cell proliferation and survival, and lead to apoptosis (,). (B) SFRP-2 derived from aged fibroblasts may inhibit β-catenin and MITF signalling, resulting in a decrease of AEP1 that makes melanoma cells more sensitive to oxidative stress and resistant to BRAF inhibitors (). The figure was prepared utilising templates obtained from www.proteinlounge.com. SFRP-2, secreted frizzled-related protein 2; LRP5/6, lipoprotein receptor-related protein 5/6; Dvl3, dishevelled 3; APC, adenomatosis polyposis coli; GSK-3β, glycogen synthase kinase-3β; TCF/LEF, T-cell factor/lymphoid enhancer factor; MITF, microphthalmia-associated transcription factor; AEP1, apurinic/apyrimidinic endonuclease 1.
